Muscarinic Agonists
Mus musculus, Comparative Toxicogenomics Database, MeSH D018721

Muscarinic Agonists results in increased activity of protein:
- Slc9a1 (PMID 12842825)
